MNXR204120: reaction in the MetaNetX namespace

Reaction: beta-D-mannose 6-phosphate + phosphoenolpyruvate + H2O = 2 H(+) + 2-keto-3-deoxy-D-glycero-D-galactononic acid 9-phosphate + phosphate
Mass and charge balanced.

The same reaction in each source database:
- VMH ACNAM9PL2: Water + Phosphoenolpyruvate + D-Mannose 6-phosphate => hydrogenphosphate + 2-keto-3-deoxy-D-glycero-D-galactononic acid 9-phosphate
